Possible Homo sapiens genes, matched automatically to the figure's text: CYP1A2, LPL, LAP, IAH1, RPL26, CEBPB, H3-4, RP2, AR, H4C9, IMPACT, PLAT, FABP7, PC
Possible Mus musculus genes, matched automatically to the figure's text: Acot3, Cyp1a2, Lpl, Iah1, Rpl26, H34, Rp2, Ar, H4c9, Impact, Plat, Cyp4a31, Fabp7, Tag, pc

Caption: Biological pathways affected by IGF-1c.258A > G. (A) Summary of pathway analysis with MetaboAnalyst. Key: 1, Linoleic acid metabolism; 2, Arachidonic acid metabolism; 3, Steroid hormone biosynthesis; 4, Glycerophospholipid metabolism; 5, Glycerolipid metabolism. (B) Integrative view of the major metabolic pathways affected by IGF-1 c.258 A > G. Acyl chains, circles; genes, rectangles; DNA, triangle. The colors indicate increased (red) or decreased (blue) expression of the gene (encoding proteins that catalyze the indicated conversions); increased (yellow), decreased (green), and no significant difference (gray) levels of total lipid content in mice with IGF-1 c.258 A > G. (C) The interactions were analyzed with Cytoscape. The darker the circle color of the protein indicates more interacting partners (except for IGF-1). The sticks linked different circles depicted the interactions, and the thickness of the sticks was correlated with the strength of interactions. (For interpretation of the references to color in this figure legend, the reader is referred to the web version of this article.)
Paper: Transcriptomic and metabolomic profiles reveal the functions of IGF-1 c.258 A > G synonymous mutation in milk fat content. Jiayuan Fang, et al. J Adv Res. 2026 Apr;82(NA). PMC13000935, F7
Pathway figure: Biological pathways affected by IGF-1c
